RALGAPB: pathway-derived functional interactions
Reactome functional interaction network. Organism: Homo sapiens.

RALGAPB acts on [activation] RALA.
RALGAPB is acted on by [catalysis] AKT2.
RALGAPB is functionally linked, without direction, to [same complex] RALGAPA2.